Members of one enzyme class:

- CDP-4-dehydro-6-deoxyglucose reductase. (1) CDP-4-dehydro-3,6-dideoxy-alpha-D-glucose + NAD(+) + H2O = CDP-4-dehydro-6-deoxy-alpha-D-glucose + NADH + H(+). (2) CDP-4-dehydro-3,6-dideoxy-alpha-D-glucose + NADP(+) + H2O = CDP-4-dehydro-6-deoxy-alpha-D-glucose + NADPH + H(+)
- Transferred entry: 1.17.7.4 (4-hydroxy-3-methylbut-2-enyl diphosphate reductase)
- leucoanthocyanidin reductase. (2R,3S)-catechin + NADP(+) + H2O = (2R,3S,4S)-leucocyanidin + NADPH + H(+)
- xanthine dehydrogenase. xanthine + NAD(+) + H2O = urate + NADH + H(+)
- nicotinate dehydrogenase. nicotinate + NADP(+) + H2O = 6-hydroxynicotinate + NADPH + H(+)
- Transferred entry: 1.1.1.395 (3alpha-hydroxybile acid CoA 3-dehydrogenase)
- Transferred entry: 1.2.1.91 (3-oxo-5,6-dehydrosuberyl-CoA semialdehyde dehydrogenase)
- 4-hydroxy-tetrahydrodipicolinate reductase. (1) (S)-2,3,4,5-tetrahydrodipicolinate + NAD(+) + H2O = (2S,4S)-4-hydroxy-2,3,4,5-tetrahydrodipicolinate + NADH + H(+). (2) (S)-2,3,4,5-tetrahydrodipicolinate + NADP(+) + H2O = (2S,4S)-4-hydroxy-2,3,4,5-tetrahydrodipicolinate + NADPH + H(+)
- formate dehydrogenase. formate + NAD(+) = CO2 + NADH
- formate dehydrogenase (NADP(+)). formate + NADP(+) = CO2 + NADPH
- formate dehydrogenase (NAD(+), ferredoxin). 2 formate + 2 oxidized [2Fe-2S]-[ferredoxin] + NAD(+) = 2 reduced [2Fe-2S]-[ferredoxin] + 2 CO2 + NADH + H(+)

These make up enzyme class EC 1.17.1.-: Oxidoreductases > Acting on CH or CH2 groups > With NAD(+) or NADP(+) as acceptor.
